MNXR200798: reaction in the MetaNetX namespace

Reaction: reduced [NADPH--hemoprotein reductase] + (-)-coronaridine + O2 = oxidized [NADPH--hemoprotein reductase] + (-)-10-hydroxycoronaridine + H2O
Not balanced or not checked.
Compounds:
- reduced [NADPH--hemoprotein reductase] (MNXM1090405; rheaG:11964)
- (-)-coronaridine (MNXM1107381; chebi:146232), C21H27N2O2, charge 1, SMILES CC[C@H]1C[C@H]2C[N@@H+]3CCC4=C(NC5=C4C=CC=C5)[C@](C(=O)OC)(C2)[C@H]13
- O2 (MNXM735438; chebi:15379), O2, charge 0, SMILES O=O
- oxidized [NADPH--hemoprotein reductase] (MNXM1090406; rheaG:11965)
- (-)-10-hydroxycoronaridine (MNXM748353; chebi:146238), C21H27N2O3, charge 1, SMILES CC[C@H]1C[C@H]2C[N@@H+]3CCC4=C(NC5=C4C=C(O)C=C5)[C@](C(=O)OC)(C2)[C@H]13
- H2O (WATER; mnx:WATER), H2O, charge 0, SMILES [H]O[H]

The same reaction in each source database:
- Rhea 63240: (-)-coronaridine + reduced [NADPH--hemoprotein reductase] + O2 = (-)-10-hydroxycoronaridine + oxidized [NADPH--hemoprotein reductase] + H2O + H(+)
